Bik (MGI:MGI:1206591)
GO-CAM causal activity model. Organism: Mus musculus.

Annotated activities:
- Bik acts causally upstream of or within apoptotic mitochondrial changes [direct assay: PMID 9525867]
- Bik acts causally upstream of or within male gonad development (results in development of testis) [genetic interaction: PMID 16270031]
- Bik acts causally upstream of or within spermatogenesis (occurs in epididymal duct) [genetic interaction: PMID 16270031]
- Bik has protein binding; input Bcl2l1 [physical interaction: PMID 9525867]
- Bik has protein binding; input Bcl2 [physical interaction: PMID 9525867]
Other statements:
- Bik (located in mitochondrial envelope) [direct assay: PMID 9525867]